EC 3.1.1.8: cholinesterase (BRENDA) (part 11 of 26)
Reaction: an acylcholine + H2O = choline + a carboxylate

Inhibitors (-) (continued):
- galanthamine; Mus musculus, Rattus norvegicus, Equus caballus, Homo sapiens [Decker 2008, Jia 2008, Al-Aboudi 2008, Darvesh 2008, Rivera-Becerril 2008, Schulze 2010, Huang 2010, Chen 2011, Vinsova 2014]
- galanthamine (50% inhibition at 7300 nM); Homo sapiens [Luo 2005]
- galanthamine (80.3% inhibition at 1 mM); Homo sapiens, Equus caballus [Orhan 2008a, Orhan 2008b, Orhan 2008c]
- galanthamine (an alkaloid isolated from Isatis tinctoria); Equus caballus [Ahmad 2008]
- gallic acid (48.8% inhibition at 1 mM); Homo sapiens [Orhan 2008a]
- gamma-terpinen (isolated from Melaleuca atlernifolia); Equus caballus [Loizzo 2008]
- genistein (65.7% inhibition at 1 mM); Homo sapiens [Orhan 2008a]
- geraniol (21.1% inhibition at 1 mM); Equus caballus [Orhan 2008c]
- geranyl ester (59.1% inhibition at 1 mM); Equus caballus [Orhan 2008c]
- haloxyline A; Equus caballus [Loizzo 2008]
- haloxyline B; Equus caballus [Loizzo 2008]
- hamayne; Equus caballus [Loizzo 2008]
- Harmane (noncompetitive inhibition); Equus caballus [Torres 2012]
- HgCl2; Pseudomonas aeruginosa, Homo sapiens [Nagasawa 1976, Brown 1981]
- HgCl2 (following Palaemon serratus exposure to HgCl2, no effect on ChE activity is observed. By contrast, following 24 h exposure to dichlorvos, decrease of ChE activity is observed until 30 to 40% basal activity); Palaemon serratus [Frasco 2008]
- HI 6 (competitive, reversible); Homo sapiens [Reiner 1995]
- homatropine (competitive); Pseudomonas aeruginosa [Nagasawa 1976]
- homoproaporphine; Equus caballus [Loizzo 2008]
- huperzine (50% inhibition at 0.03 mM); Homo sapiens [Giacobini 2003]
- huperzine A; Equus caballus, Homo sapiens [Loizzo 2008, Rivera-Becerril 2008]
- huperzine A (50% inhibition above 10000 nM); Homo sapiens [Luo 2005]
- huperzine B; Equus caballus [Loizzo 2008]
- huperzine R; Equus caballus [Loizzo 2008]
- huprine 19; Homo sapiens [Lockridge 2018]
- huprine X; Equus caballus, Oryza sativa [Loizzo 2008, Corbin 2018]
- huprine Y; Equus caballus [Loizzo 2008]
- hydralazine; Equus caballus [Zhan 2005]
- hydralazine HCl; Equus caballus [Chiou 2005]
- hydralazine HCl (reversible mixed-type inhibition); Equus caballus [Zhan 2005]
- hyrcamine (isolated from Buxus hyrcana); Equus caballus [Loizzo 2008]
- hyrcanone (isolated from Buxus hyrcana); Equus caballus [Loizzo 2008]
- hyrcatrienine (isolated from Buxus hyrcana); Equus caballus [Loizzo 2008]
- imipramine (competitive inhibition); Homo sapiens [Ahmed 2008]
- Indene (reversible); Equus caballus [Järv 1982]
- iodine methylated 2-dimethylaminoethyl esters of N-substituted alpha,beta-dehydrophenylalanine (inhibition potencies, overview); Homo sapiens [Grigoryan 2008b]
- iodoacetic acid; Pseudomonas aeruginosa [Nagasawa 1976]
- iolantamine iodomethylate; Equus caballus [Loizzo 2008]
- iprobenfos (i.e. IBP or kitazin); Pseudopleuronectes yokohamae [Jung 2007]
- isatan A (an alkaloid isolated from Isatis tinctoria); Equus caballus [Ahmad 2008]
- isatan B (an alkaloid isolated from Isatis tinctoria); Equus caballus [Ahmad 2008]
- iso-butylsarin (a methylfluorophosphonate, enzyme reactivation by oximes, overview); Homo sapiens [Bartling 2007]
- iso-menthone (64.7% inhibition at 1 mM); Equus caballus [Orhan 2008c]
- iso-ompa; Oreochromis niloticus, Pseudopleuronectes yokohamae, Mus musculus [Rodriguez-Fuentes 2004, Jung 2007, Sperling 2008]
- iso-ompa (i.e. tetaisopropyl diphosphoramide); Homo sapiens [Boopathy 2007]
- iso-ompa (i.e. tetra-(monoisopropyl)diphosphor-tetramide, selective inhibition of butyrylthiocholine esterase activity); Aporrectodea caliginosa, Aporrectodea nocturna, Aporrectodea rosea, Lumbricus castaneus, Lumbricus terrestris, Eisenia andrei [Rault 2007, Caselli 2006a]
- iso-ompa (i.e. tetra-isopropyl-diphosphatamide); Mus musculus [Ko 2007]
- iso-ompa (i.e. tetraisopropyl diphosphoramide, inhibits the butyrylthiocholine esterase activity); Biomphalaria glabrata, Lumbriculus variegatus [Kristoff 2006]
- iso-ompa (inhibition in the nanomolar range); Homo sapiens [Giacobini 2003]
- iso-ompa (inhibits butyrylthiocholineesterase activity); Potamopyrgus antipodarum [Gagnaire 2008]
- iso-ompa (specific for BuChE); Mus musculus [Anglister 2008]
- iso-ompa (specific inhibition of BChE); Homo sapiens [Petrov 2018]
- iso-ompa (specific inhibitor of BuChE); Mus musculus [Fernandez-Gomez 2010]
- iso-propyl carbamate; Homo sapiens [Darvesh 2008]
- iso-pulegol (44.7% inhibition at 1 mM); Equus caballus [Orhan 2008c]
- isolariin A (isolated from Linaria reflexa); Equus caballus [Loizzo 2008]
- isolariin B (isolated from Linaria reflexa); Equus caballus [Loizzo 2008]
- isoquinolin-1-yl(2-methoxyphenyl)methanol; Equus caballus [Loizzo 2008]
- isosorbide-di-(4-nitrophenyl carbamate); Homo sapiens [Dillon 2010]
- isosorbide-di-(benzylcarbamate) (77% inhibition at 0.1 mM); Homo sapiens [Dillon 2010]
- isosorbide-di-(butylcarbamate) (13% inhibition at 0.1 mM); Homo sapiens [Dillon 2010]
- isosorbide-di-(ethylcarbamate); Homo sapiens [Dillon 2010]
- isosorbide-di-(propylcarbamate) (28% inhibition at 0.1 mM); Homo sapiens [Dillon 2010]
- isosorbide-di-phenylcarbamate (77% inhibition at 0.1 mM); Homo sapiens [Dillon 2010]
- Jatrorrhizine; Equus caballus [Loizzo 2008]
- K074 (a bispyridinium para-aldoxime with butane linker, reversible inhibition); Homo sapiens [Calic 2008]
- K075 (a bispyridinium para-aldoxime with but-2-ene linker, reversible inhibition); Homo sapiens [Calic 2008]
- K114 (a bispyridinium para-aldoxime with xylene-like linker, reversible, noncompetitive inhibition); Homo sapiens [Calic 2008]
- kaempferol; Homo sapiens [Katalinic 2010]
- kesselridine; Equus caballus [Loizzo 2008]
- kesselridine iodomethylate; Equus caballus [Loizzo 2008]
- kesselringine; Equus caballus [Loizzo 2008]
- Lavandula officinalis essential oil (chemical fertilizer, 95.0% inhibition; organic fertilizer, 92.9% inhibition); Equus caballus [Orhan 2008c]
- lawsaritol (isolated from Haloxylon recurvum); Equus caballus [Loizzo 2008]
- leptophos; Equus caballus [Mohammed 2017]
- leufolin A (isolated from Leucas urticifolia); Equus caballus [Loizzo 2008]
- leufolin B (isolated from Leucas urticifolia); Equus caballus [Loizzo 2008]
- linalool (15.7% inhibition at 1 mM); Equus caballus [Orhan 2008c]
- linalool (isolated from Thymus vulgaris essential oil); Equus caballus [Loizzo 2008]
- linalyl ester (35.8% inhibition at 1 mM); Equus caballus [Orhan 2008c]
- linalyl oxide (29.0% inhibition at 1 mM); Equus caballus [Orhan 2008c]
- linariin; Equus caballus [Loizzo 2008]
- linarin; Equus caballus [Loizzo 2008]
- loganin (a mixed-type inhibitor, enzyme interacting residues, overview); Homo sapiens [Bhakta 2016]
- lovastatin; Equus caballus [Chiou 2005]
- lovastatin (reversible mixed-type inhibition); Equus caballus [Zhan 2005]
- luteidine; Equus caballus [Loizzo 2008]
- luteidine iodomethylate; Equus caballus [Loizzo 2008]
- luteinone; Equus caballus [Loizzo 2008]
- luteolin; Homo sapiens [Katalinic 2010]
- luteolin 7-O-rutinoside (54.9% inhibition at 1 mM); Homo sapiens [Orhan 2008a]
- lycoposerramine; Equus caballus [Loizzo 2008]
- lycorine; Equus caballus [Loizzo 2008]
- lysivane (0.1 mM, complete inhibition; i.e. Lysivane); Rattus norvegicus [Wheeler 1972]
- malachite green; Equus caballus [Yuecel 2008]
- malachite green (linear mixed inhibition); Homo sapiens [Kucukkilinc 2005]
- malaoxon; Homo sapiens [Geyer 2008]
- malaoxon (low inhibition, irreversible inhibitor); Dugesia japonica [Hagstrom 2017]
- malathion; Homo sapiens [Jun 2008]
- maloxan; Equus caballus [Brown 1981]
- maritidine; Equus caballus [Loizzo 2008]
- meldola blue; Equus caballus [Yuecel 2008]
- Melissa officinalis essential oil (chemical fertilizer, 66.5% inhibition; organic fertilizer, 73.3% inhibition); Equus caballus [Orhan 2008c]
- Mentha piperita essential oil (organic fertilizer, 93.5% inhibition); Equus caballus [Orhan 2008c]
- Mentha spicata essential oil (organic fertilizer, 91.0% inhibition); Equus caballus [Orhan 2008c]
- menthofurane (55.4% inhibition at 1 mM); Equus caballus [Orhan 2008c]
- menthol (70.0% inhibition at 1 mM); Equus caballus [Orhan 2008c]
- merenderin; Equus caballus [Loizzo 2008]
- methamidophos; Equus caballus [Mohammed 2017]
- methanolic exrtact of Dictyota dichotoma (methanolic extract, noncompetitive type inhibition, , Ki: 0.9 mg/ml); Oreochromis niloticus [Suganthy 2010]
- methanolic exrtact of Enteromorpha intestinalis (methanolic extract, mixed-type inhibition, Ki: 0.95 mg/ml); Oreochromis niloticus [Suganthy 2010]
- methanolic exrtact of Hypnea valentine (methanolic extract, mixed-type inhibition, Ki: 0.75 mg/ml); Oreochromis niloticus [Suganthy 2010]
- methanolic exrtact of Ulva reticulate (methanolic extract, mixed-type inhibition, Ki: 0.6 mg/ml); Oreochromis niloticus [Suganthy 2010]
- methomyl; Diopatra neapolitana [Mennillo 2017]
- methyl carbamate; Homo sapiens [Darvesh 2008]
- methyl green; Equus caballus [Yuecel 2008]
- methyl green (competitive); Homo sapiens [Kucukkilinc 2005]
- methyl isoplatydesmine (specific for BChE); Equus caballus [Loizzo 2008]
- methylene blue; Equus caballus [Yuecel 2008]
- methylsarin (a methylfluorophosphonate, enzyme reactivation by oximes, overview); Homo sapiens [Bartling 2007]
- metoclopramide (0.001-0.0019 mM, 50% competitive inhibition); Homo sapiens [Graham 1995]
- metrifonate (50% inhibition at 0.018 mM); Homo sapiens [Giacobini 2003]
- morphine (0.0013 mM, 6% inhibition); Homo sapiens [Bailey 2005]
- morroniside (a mixed-type inhibitor, enzyme interacting residues, overview); Homo sapiens [Bhakta 2016]
- myricetin; Homo sapiens [Katalinic 2010]
- N,N'-[(1,1,3,3,5,5,7,7,9,9-decamethylpentasiloxane-1,9-diyl)bis(methylene)]bis(N,N-dimethylmethanaminium) (reversible inhibitor); Berryteuthis magister, Todarodes pacificus [Rozengart 2017]
- N,N'-[(1,1,3,3,5,5,7,7-octamethyltetrasiloxane-1,7-diyl)bis(methylene)]bis(N,N-dimethylmethanaminium) (reversible inhibitor); Berryteuthis magister, Todarodes pacificus [Rozengart 2017]
- N,N'-[(1,1,3,3,5,5-hexamethyltrisiloxane-1,5-diyl)bis(methylene)]bis(N,N-dimethylmethanaminium) (reversible inhibitor); Berryteuthis magister, Todarodes pacificus [Rozengart 2017]
- N,N'-[(1,1,3,3-tetramethyldisiloxane-1,3-diyl)bis(methylene)]bis(N,N-dimethylmethanaminium) (reversible inhibitor); Berryteuthis magister, Todarodes pacificus [Rozengart 2017]
- N,N'-bis(3-pyridin-3-ylcyclohexyl)pentanediamide (pKi-values and comparison with inhibitory effect on human acetylcholinesterase EC 3.1.1.7 and Berrytheutis magister butyrylcholinesterase EC 3.1.1.8); Equus caballus [Rozengart 2004]
- N,N'-bis(3-pyridin-3-ylcyclohexyl)pentanediamide (pKi-values and comparison with inhibitory effect on human acetylcholinesterase EC 3.1.1.7 and horse butyrylcholinesterase EC3.1.1.8); Berryteuthis magister [Rozengart 2004]
- N,N'-diisopropylphosphorodiamidic fluoride (Mipafox, irreversible, covalente inhibition); Sus scrofa [Chemnitius 1992]
- N,N,N',N'-tetramethyl-1,6-hexane diamine; Gallus gallus [Saeed 1980]
- N,N,N,N',N',N'-hexamethylbutane-1,4-diaminium (pKi-values and comparison with inhibitory effect on human acetylcholinesterase EC 3.1.1.7 and Berrytheutis magister butyrylcholinesterase EC 3.1.1.8); Equus caballus [Rozengart 2004]
- N,N,N,N',N',N'-hexamethylbutane-1,4-diaminium (pKi-values and comparison with inhibitory effect on human acetylcholinesterase EC 3.1.1.7 and horse butyrylcholinesterase EC3.1.1.8); Berryteuthis magister [Rozengart 2004]
- N,N,N-triethylethanaminium (reversible inhibitor); Berryteuthis magister, Todarodes pacificus [Rozengart 2017]
- N,N,N-trimethyl-2-([(2Z)-3-phenyl-2-[(phenylcarbonyl)amino]prop-2-enoyl]oxy)ethanaminium iodide; Homo sapiens [Grigoryan 2008b]
- N,N,N-trimethyl-2-oxo-3-(7-oxo-7H-dibenzo[de,h]quinolin-9-yl)propan-1-aminium; Equus caballus [Loizzo 2008]
- N,N,N-trimethyl-3-oxo-4-(7-oxo-7H-dibenzo[de,h]quinolin-9-yl)butan-1-aminium; Equus caballus [Loizzo 2008]
- N,N,N-trimethyl-4-oxo-5-(7-oxo-7H-dibenzo[de,h]quinolin-9-yl)pentan-1-aminium; Equus caballus [Loizzo 2008]
- N,N,N-trimethylmethanaminium (pKi-values and comparison with inhibitory effect on human acetylcholinesterase EC 3.1.1.7 and Berrytheutis magister butyrylcholinesterase EC 3.1.1.8); Equus caballus [Rozengart 2004]
- N,N,N-trimethylmethanaminium (pKi-values and comparison with inhibitory effect on human acetylcholinesterase EC 3.1.1.7 and horse butyrylcholinesterase EC3.1.1.8); Berryteuthis magister [Rozengart 2004]
- N,N,N-trimethylmethanaminium (reversible inhibitor); Berryteuthis magister, Todarodes pacificus [Rozengart 2017]
- N,N-bis(3-(2,3-dihydropyrrolo[2,1-b]quinazolin-9(1H)-ylideneamino)propyl) acetamide; Equus caballus [Chen 2011]
- N,N-bis(3-(8,9,10,11-tetrahydro-6H-azocino[2,1-b]quinazolin-13(7H)-ylideneamino)propyl)acetamide; Equus caballus [Chen 2011]
- N,N-di-sec-butyl-2-(1,3-dioxoisoindolin-2-yl)acetamide; Equus caballus [Begum 2018]
- N,N-dibutyl-10-[4-[(diethylamino)methyl]phenoxy]decan-1-amine; Equus caballus [Yu 2010]
- N,N-dibutyl-2-(1,3-dioxo-1,3-dihydro-2H-isoindol-2-yl)acetamide; Equus caballus [Begum 2018]
- N,N-dibutyl-4-[4-[(diethylamino)methyl]phenoxy]butan-1-amine; Equus caballus [Yu 2010]
- N,N-dibutyl-5-[4-[(diethylamino)methyl]phenoxy]pentan-1-amine; Equus caballus [Yu 2010]
- N,N-dibutyl-6-[4-[(diethylamino)methyl]phenoxy]hexan-1-amine; Equus caballus [Yu 2010]
- N,N-dibutyl-8-[4-[(diethylamino)methyl]phenoxy]octan-1-amine; Equus caballus [Yu 2010]
- N,N-dicyclohexyl-2-(1,3-dioxo-1,3-dihydro-2H-isoindol-2-yl)acetamide; Equus caballus [Begum 2018]
- N-((1-benzylpiperidin-4-yl)methyl)-N-(2-methoxyethyl)-2-naphthamide; Homo sapiens [Kosak 2018]
- N-(1,3-thiazol-5-ylcarbamothioyl)butanamide; Homo sapiens [Larik 2018]
- N-(2-phenylethyl)-N-[(12Z)-7,8,9,10-tetrahydroazepino [2,1b]quinazolin-12(6H)-ylidene]amine; Equus caballus [Loizzo 2008]
- N-(3-([6-chloro-2,3-dihydropyrrolo[2,1-b]quinazolin-9(1H)-ylidene]amino)propyl)-5-(1,2-dithiolan-3-yl)pentanamide; Mus musculus [Decker 2008]
- N-(3-ferrocenylphenyl)-2-chlorobenzamide; Homo sapiens [Altaf 2018]
- N-(3-ferrocenylphenyl)-2-fluorobenzamide; Homo sapiens [Altaf 2018]
- N-(3-ferrocenylphenyl)-2-methoxybenzamide; Homo sapiens [Altaf 2018]
- N-(3-ferrocenylphenyl)-2-methylbenzamide; Homo sapiens [Altaf 2018]
- N-(3-ferrocenylphenyl)-3-chlorobenzamide; Homo sapiens [Altaf 2018]
- N-(3-ferrocenylphenyl)-3-fluorobenzamide; Homo sapiens [Altaf 2018]
- N-(3-ferrocenylphenyl)-3-methoxybenzamide; Homo sapiens [Altaf 2018]
- N-(3-ferrocenylphenyl)-3-methylbenzamide; Homo sapiens [Altaf 2018]
- N-(3-ferrocenylphenyl)-4-chlorobenzamide; Homo sapiens [Altaf 2018]
- N-(3-ferrocenylphenyl)-4-fluorobenzamide; Homo sapiens [Altaf 2018]
- N-(3-ferrocenylphenyl)-4-methoxybenzamide; Homo sapiens [Altaf 2018]
- N-(3-ferrocenylphenyl)-4-methylbenzamide; Homo sapiens [Altaf 2018]
- N-(3-ferrocenylphenyl)benzamide; Homo sapiens [Altaf 2018]
- N-(4-(2,3-dihydropyrrolo[2,1-b]quinazolin-9(1H)-ylideneamino)butyl)-N-(3-(2,3-dihydropyrrolo[2,1-b]quinazolin-9(1H)-ylideneamino)propyl) methacrylamide; Equus caballus [Chen 2011]
- N-(4-(2,3-dihydropyrrolo[2,1-b]quinazolin-9(1H)-ylideneamino)butyl)-N-(3-(2,3-dihydropyrrolo[2,1-b]quinazolin-9(1H)-ylideneamino)propyl) propionamide; Equus caballus [Chen 2011]
- N-(4-(2,3-dihydropyrrolo[2,1-b]quinazolin-9(1H)-ylideneamino)butyl)-N-(3-(2,3-dihydropyrrolo[2,1-b]quinazolin-9(1H)-ylideneamino)propyl)acetamide; Equus caballus [Chen 2011]
- N-(4-(8,9,10,11-tetrahydro-6H-azocino[2,1-b]quinazolin-13(7H)-ylideneamino)butyl)-N-(3-(8,9,10,11-tetrahydro--6H-azocino[2,1-b]quinazolin-13(7H)-ylideneamino)propyl)-acetamide; Equus caballus [Chen 2011]
- N-(4-(8,9,10,11-tetrahydro-6H-azocino[2,1-b]quinazolin-13(7H)-ylideneamino)butyl)-N-(3-(8,9,10,11-tetrahydro-6H-azocino[2,1-b]quinazolin-13(7H)-ylideneamino)propyl)-methacrylamide; Equus caballus [Chen 2011]
- N-(4-(8,9,10,11-tetrahydro-6H-azocino[2,1-b]quinazolin-13(7H)-ylideneamino)butyl)-N-(3-(8,9,10,11-tetrahydro-6H-azocino[2,1-b]quinazolin-13(7H)-ylideneamino)propyl)-pentanamide; Equus caballus [Chen 2011]
- N-(4-(8,9,10,11-tetrahydro-6H-azocino[2,1-b]quinazolin-13(7H)-ylideneamino)butyl)-N-(3-(8,9,10,11-tetrahydro-6H-azocino[2,1-b]quinazolin-13(7H)-ylideneamino)propyl)-pivalamide; Equus caballus [Chen 2011]
- N-(4-(8,9,10,11-tetrahydro-6H-azocino[2,1-b]quinazolin-13(7H)-ylideneamino)butyl)-N-(3-(8,9,10,11-tetrahydro-6H-azocino[2,1-b]quinazolin-13(7H)-ylideneamino)propyl)-propionamide; Equus caballus [Chen 2011]
- N-(4-ferrocenylphenyl)-2-chlorobenzamide; Homo sapiens [Altaf 2018]
- N-(4-ferrocenylphenyl)-2-fluorobenzamide; Homo sapiens [Altaf 2018]
- N-(4-ferrocenylphenyl)-2-methoxybenzamide; Homo sapiens [Altaf 2018]
- N-(4-ferrocenylphenyl)-2-methylbenzamide; Homo sapiens [Altaf 2018]
- N-(4-ferrocenylphenyl)-3-chlorobenzamide; Homo sapiens [Altaf 2018]
- N-(4-ferrocenylphenyl)-3-fluorobenzamide; Homo sapiens [Altaf 2018]
- N-(4-ferrocenylphenyl)-3-methoxybenzamide; Homo sapiens [Altaf 2018]
- N-(4-ferrocenylphenyl)-3-methylbenzamide; Homo sapiens [Altaf 2018]
- N-(4-ferrocenylphenyl)-4-chlorobenzamide; Homo sapiens [Altaf 2018]
- N-(4-ferrocenylphenyl)-4-fluorobenzamide; Homo sapiens [Altaf 2018]
- N-(4-ferrocenylphenyl)-4-methoxybenzamide; Homo sapiens [Altaf 2018]
- N-(4-ferrocenylphenyl)-4-methylbenzamide; Homo sapiens [Altaf 2018]
- N-(4-ferrocenylphenyl)benzamide; Homo sapiens [Altaf 2018]
- N-(6,7,8,9,10,11-hexahydro-13H-azocino[2,1-b]quinazolin-13-ylidene)octane-1,8-diamine; Mus musculus [Decker 2008]
- N-(8-([6-chloro-2,3-dihydropyrrolo[2,1-b]quinazolin-9(1H)-ylidene]amino)octyl)-5-(1,2-dithiolan-3-yl)-pentanamide; Mus musculus [Decker 2008]
- N-(cyclohexyl)-2-(1,3-dioxo-1,3-dihydro-2H-isoindol-2-yl)-N-methylacetamide; Equus caballus [Begum 2018]
- N-[(1-benzylpiperidin-3-yl)methyl]-N-(2-methoxyethyl)naphthalene-2-sulfonamide (the inhibitor is highly selective for BChE versus acetylcholinesterase, AChE); Homo sapiens [Kosak 2018]
- N-[(2,3-dichlorophenyl)carbamothioyl]butanamide; Homo sapiens [Larik 2018]
- N-[(2,4,6-trimethylphenyl)carbamothioyl]butanamide; Homo sapiens [Larik 2018]
- N-[(2,4-dichlorophenyl)carbamothioyl]butanamide; Homo sapiens [Larik 2018]
- N-[(2,6-dichloro-4-fluorophenyl)carbamothioyl]butanamide; Homo sapiens [Larik 2018]
- N-[(2-methoxyphenyl)carbamothioyl]butanamide; Homo sapiens [Larik 2018]
- N-[(3-nitrophenyl)carbamothioyl]butanamide; Homo sapiens [Larik 2018]
- N-[(4-methoxyphenyl)carbamothioyl]butanamide; Homo sapiens [Larik 2018]
- N-[(4-methylphenyl)carbamothioyl]butanamide; Homo sapiens [Larik 2018]
- N-[(4-nitrophenyl)carbamothioyl]butanamide; Homo sapiens [Larik 2018]
- N-[4-[4-(1,3-benzothiazol-2-yl)phenoxy]butyl]-6-chloro-1,2,3,4-tetrahydroacridin-9-amine; Equus caballus [Sultana 2017]
- N-[6-(1H-indol-1-yl)hexyl]-1-(4-methoxybenzyl)piperidin-4-amine; Equus caballus [Wieckowska 2015]
- N-[6-chloro-2,3-dihydropyrrolo[2,1-b]quinazolin-9(1H)-ylidene]-1-butanamine; Mus musculus [Decker 2008]
- N-[6-chloro-2,3-dihydropyrrolo[2,1-b]quinazolin-9(1H)-ylidene]hexane-1,6-diamine; Mus musculus [Decker 2008]
- N-[6-chloro-2,3-dihydropyrrolo[2,1-b]quinazolin-9(1H)-ylidene]octane-1,8-diamine; Mus musculus [Decker 2008]
- N-[8-(1H-indol-1-yl)octyl]-1-(4-methoxybenzyl)piperidin-4-amine; Equus caballus [Wieckowska 2015]
- N-[[1-(2,3-dihydro-1H-inden-2-yl)piperidin-3-yl]methyl]-N-(2-methoxyethyl)naphthalene-2-carboxamide (the inhibitor is highly selective for BChE versus acetylcholinesterase, AChE. It is a potent, selective, and reversible slow tight-binding inhibitor of human BChE); Homo sapiens [Kosak 2018]
- N-butyl-7-methoxy-1,2,3,4-tetrahydroacridin-9-amine hydrochloride; Homo sapiens [Korabecny 2010]
- n-butylsarin (a methylfluorophosphonate, enzyme reactivation by oximes, overview); Homo sapiens [Bartling 2007]
- N-desmethyl-8alpha-ethoxypretazzettine; Equus caballus [Loizzo 2008]
- N-desmethyl-8beta-ethoxypretazzettine; Equus caballus [Loizzo 2008]
- N-ethyl-7-methoxy-1,2,3,4-tetrahydroacridin-9-amine hydrochloride; Homo sapiens [Korabecny 2010]
- N-ethyl-N-(4-[[10-(4-ethylpiperazin-1-yl)decyl]oxy]benzyl)ethanamine; Equus caballus [Yu 2010]
- N-ethyl-N-(4-[[10-(4-methylpiperazin-1-yl)decyl]oxy]benzyl)ethanamine; Equus caballus [Yu 2010]
- N-ethyl-N-(4-[[10-(piperidin-1-yl)decyl]oxy]benzyl)ethanamine; Equus caballus [Yu 2010]
- N-ethyl-N-(4-[[10-(pyrrolidin-1-yl)decyl]oxy]benzyl)ethanamine; Equus caballus [Yu 2010]
- N-ethyl-N-(4-[[5-(4-ethylpiperazin-1-yl)pentyl]oxy]benzyl)ethanamine; Equus caballus [Yu 2010]
- N-ethyl-N-(4-[[5-(4-methylpiperazin-1-yl)pentyl]oxy]benzyl)ethanamine; Equus caballus [Yu 2010]
- N-ethyl-N-(4-[[5-(piperidin-1-yl)pentyl]oxy]benzyl)ethanamine; Equus caballus [Yu 2010]
- N-ethyl-N-(4-[[5-(pyrrolidin-1-yl)pentyl]oxy]benzyl)ethanamine; Equus caballus [Yu 2010]
- N-ethyl-N-(4-[[6-(4-ethylpiperazin-1-yl)hexyl]oxy]benzyl)ethanamine; Equus caballus [Yu 2010]
- N-ethyl-N-(4-[[6-(4-methylpiperazin-1-yl)hexyl]oxy]benzyl)ethanamine; Equus caballus [Yu 2010]
- N-ethyl-N-(4-[[6-(piperidin-1-yl)hexyl]oxy]benzyl)ethanamine; Equus caballus [Yu 2010]
- N-ethyl-N-(4-[[6-(pyrrolidin-1-yl)hexyl]oxy]benzyl)ethanamine; Equus caballus [Yu 2010]
- N-ethyl-N-(4-[[8-(4-ethylpiperazin-1-yl)octyl]oxy]benzyl)ethanamine; Equus caballus [Yu 2010]
- N-ethyl-N-(4-[[8-(4-methylpiperazin-1-yl)octyl]oxy]benzyl)ethanamine; Equus caballus [Yu 2010]
- N-ethyl-N-(4-[[8-(piperidin-1-yl)octyl]oxy]benzyl)ethanamine; Equus caballus [Yu 2010]
- N-ethyl-N-(4-[[8-(pyrrolidin-1-yl)octyl]oxy]benzyl)ethanamine; Equus caballus [Yu 2010]

References:
[Reiner 1995] Reiner, E.; Simeon-Rudolf, V.; Skrinjaric-Spoljar, M. Catalytic properties and distribution profiles of paraoxonase and cholinesterase phenotypes in human sera (1995), Toxicol. Lett., 82/83, 447-452.
[Wheeler 1972] Wheeler, G.E.; Coleman, R.; Finean, J.B. Cholinesterase activities in subcellular fractions of rat liver. Association of acetylcholinesterase with the surface membrane and other properties of the enzyme (1972), Biochim. Biophys. Acta, 255, 917-930.
[Nagasawa 1976] Nagasawa, T.; Sugisaki, H.; Tani, Y.; Ogata, K. Purification and characterization of butyrylcholine-hydrolyzing enzyme from Pseudomonas polycolor (1976), Biochim. Biophys. Acta, 429, 817-827.
[Saeed 1980] Saeed, A.; De Boeck, St.; Debruyne, I.; Wouters, J.; Stockx, J. Hen's egg yolk cholinesterase (1980), Biochim. Biophys. Acta, 614, 389-399.
[Brown 1981] Brown, S.S.; Kalow, W.; Pilz, W.; Whittaker, M.; Woronick, C.L. The plasma cholinesterase: a new perspective (1981), Adv. Clin. Chem., 22, 1-123.
[Järv 1982] Järv, J.; Speek, M. Reversible inhibition of butyrylcholinesterase with aromatic hydrocarbons (1982), Biochim. Biophys. Acta, 706, 174-178.
[Chemnitius 1992] Chemnitius, J.M.; Chemnitius, G.C.; Haselmeyer, K.H.; Kreuzer, H.; Zech, R. Cholinesterases of heart muscle (1992), Biochem. Pharmacol., 43, 823-829.
[Graham 1995] Graham, S.G.; Crossley, A.W.A. The characteristics of the inhibition of serum cholinesterase by metoclopramide (1995), Eur. J. Clin. Pharmacol., 48, 225-228.
[Giacobini 2003] Giacobini, E. Cholinesterases: New roles in brain function and in Alzheimer's disease (2003), Neurochem. Res., 28, 515-522.
[Bailey 2005] Bailey, D.N.; Briggs, J.R. Studies of the inhibition of serum pseudocholinesterase activity in vitro by commonly used drugs (2005), Am. J. Clin. Pathol., 124, 226-228.
[Kucukkilinc 2005] Kucukkilinc, T.; Ozer, I. Inhibition of human plasma cholinesterase by malachite green and related triarylmethane dyes: mechanistic implications (2005), Arch. Biochem. Biophys., 440, 118-122.
[Zhan 2005] Zhan, C.G.; Gao, D. Catalytic mechanism and energy barriers for butyrylcholinesterase-catalyzed hydrolysis of cocaine (2005), Biophys. J., 89, 3863-3872.
[Rozengart 2004] Rozengart, E.V.; Basova, N.E. Elementorganic bisonium reversible inhibitors of different cholinesterases (2004), Dokl. Biochem. Biophys., 395, 99-103.
[Chiou 2005] Chiou, S.Y.; Lai, G.W.; Tsai, Y.H.; Lee, Y.R.; Lin, L.Y.; Lin, G.L. Kinetics and mechanisms of acetylcholinesterase and butyrylcholinesterase inhibition by cardiovascular drugs and benzodiazepines (2005), J. Chin. Chem. Soc., 52, 843-848.
[Luo 2005] Luo, W.; Yu, Q.s.; Zhan, M.; Parrish, D.; Deschamps, J.R.; Kulkarni, S.S.; Holloway, H.W.; Alley, G.M.; Lahiri, D.K.; Brossi, A.; Greig, N.H. Novel anticholinesterases based on the molecular skeletons of furobenzofuran and methanobenzodioxepine (2005), J. Med. Chem., 48, 986-994.
[Rodriguez-Fuentes 2004] Rodriguez-Fuentes, G.; Gold-Bouchot, G. Characterization of cholinesterase activity from different tissues of Nile tilapia (Oreochromis niloticus) (2004), Mar. Environ. Res., 58, 505-509.
[Gagnaire 2008] Gagnaire, B.; Geffard, O.; Xuereb, B.; Margoum, C.; Garric, J. Cholinesterase activities as potential biomarkers: Characterization in two freshwater snails, Potamopyrgus antipodarum (Mollusca, Hydrobiidae, Smith 1889) and Valvata piscinalis (Mollusca, Valvatidae, Mueller 1774) (2008), Chemosphere, 71, 553-560.
[Boopathy 2007] Boopathy, R.; Rajesh, R.V.; Darvesh, S.; Layer, P.G. Human serum cholinesterase from liver pathological samples exhibit highly elevated aryl acylamidase activity (2007), Clin. Chim. Acta, 380, 151-156.
[Rault 2007] Rault, M.; Mazzia, C.; Capowiez, Y. Tissue distribution and characterization of cholinesterase activity in six earthworm species (2007), Comp. Biochem. Physiol. B, 147B, 340-346.
[Caselli 2006a] Caselli, F.; Gastaldi, L.; Gambi, N.; Fabbri, E. In vitro characterization of cholinesterases in the earthworm Eisenia andrei (2006), Comp. Biochem. Physiol. C, 143, 416-421.
[Ko 2007] Ko, S.O.; Kim, T.H.; Lee, H.K.; Lee, J.C.; Cho, E.S. Temporospatial localization of acetylcholinesterase activity in the dental epithelium during mouse tooth development (2007), Life Sci., 81, 1235-1240.
[Jung 2007] Jung, J.H.; Addison, R.F.; Shim, W.J. Characterization of cholinesterases in marbled sole, Limanda yokohamae, and their inhibition in vitro by the fungicide iprobenfos (2007), Mar. Environ. Res., 63, 471-478.
[Kristoff 2006] Kristoff, G.; Guerrero, N.V.; de DAngelo, A.M.; Cochon, A.C. Inhibition of cholinesterase activity by azinphos-methyl in two freshwater invertebrates: Biomphalaria glabrata and Lumbriculus variegatus (2006), Toxicology, 222, 185-194.
[Bartling 2007] Bartling, A.; Worek, F.; Szinicz, L.; Thiermann, H. Enzyme-kinetic investigation of different sarin analogues reacting with human acetylcholinesterase and butyrylcholinesterase (2007), Toxicology, 233, 166-172.
[Yuecel 2008] Yuecel, Y.Y.; Tacal, O.; Ozer, I. Comparative effects of cationic triarylmethane, phenoxazine and phenothiazine dyes on horse serum butyrylcholinesterase (2008), Arch. Biochem. Biophys., 478, 201-205.
[Decker 2008] Decker, M.; Kraus, B.; Heilmann, J. Design, synthesis and pharmacological evaluation of hybrid molecules out of quinazolinimines and lipoic acid lead to highly potent and selective butyrylcholinesterase inhibitors with antioxidant properties (2008), Bioorg. Med. Chem., 16, 4252-4261.
[Sperling 2008] Sperling, L.E.; Steinert, G.; Boutter, J.; Landgraf, D.; Hescheler, J.; Pollet, D.; Layer, P.G. Characterisation of cholinesterase expression during murine embryonic stem cell differentiation (2008), Chem. Biol. Interact., 175, 156-160.
[Calic 2008] Calic, M.; Bosak, A.; Kuca, K.; Kovarik, Z. Interactions of butane, but-2-ene or xylene-like linked bispyridinium para-aldoximes with native and tabun-inhibited human cholinesterases (2008), Chem. Biol. Interact., 175, 305-308.
[Geyer 2008] Geyer, B.C.; Woods, R.R.; Mor, T.S. Increased organophosphate scavenging in a butyrylcholinesterase mutant (2008), Chem. Biol. Interact., 175, 376-379.
[Jun 2008] Jun, D.; Musilova, L.; Kuca, K.; Kassa, J.; Bajgar, J. Potency of several oximes to reactivate human acetylcholinesterase and butyrylcholinesterase inhibited by paraoxon in vitro (2008), Chem. Biol. Interact., 175, 421-424.
[Anglister 2008] Anglister, L.; Etlin, A.; Finkel, E.; Durrant, A.R.; Lev-Tov, A. Cholinesterases in development and disease (2008), Chem. Biol. Interact., 175, 92-100.
[Grigoryan 2008b] Grigoryan, H.A.; Hambardzumyan, A.A.; Mkrtchyan, M.V.; Topuzyan, V.O.; Halebyan, G.P.; Asatryan, R.S. alpha,beta -Dehydrophenylalanine choline esters, a new class of reversible inhibitors of human acetylcholinesterase and butyrylcholinesterase (2008), Chem. -Biol. Interact., 171, 108-116.
[Loizzo 2008] Loizzo, M.R.; Tundis, R.; Menichini, F.; Menichini, F. Natural products and their derivatives as cholinesterase inhibitors in the treatment of neurodegenerative disorders: an update (2008), Curr. Med. Chem., 15, 1209-1228.
[Jia 2008] Jia, P.; Sheng, R.; Zhang, J.; Fang, L.; He, Q.; Yang, B.; Hu, Y. Design, synthesis and evaluation of galanthamine derivatives as acetylcholinesterase inhibitors (2008), Eur. J. Med. Chem., 44, 772-784.
[Ahmad 2008] Ahmad, I.; Fatima, I. Butyrylcholinesterase, lipoxygenase inhibiting and antifungal alkaloids from Isatis tinctoria (2008), J. Enzyme Inhib. Med. Chem., 23, 313-316.
[Ahmed 2008] Ahmed, M.; Batista, J.; Rocha, T.; Mazzanti, C.M.; Hassan, W.; Morsch, V.M.; Loro, V.L.; Thome, G.; Schetinger, M.R. Comparative study of the inhibitory effect of antidepressants on cholinesterase activity in Bungarus sindanus (krait) venom, human serum and rat striatum (2008), J. Enzyme Inhib. Med. Chem., 23, 912-917.
[Al-Aboudi 2008] Al-Aboudi, A.; Odeh, H.; Khalid, A.; Naz, Q.; Choudhary, M.I. Butyrylcholinesterase inhibitory activity of testosterone and some of its metabolites (2008), J. Enzyme Inhib. Med. Chem., 24, 553-558.
[Darvesh 2008] Darvesh, S.; Darvesh, K.V.; McDonald, R.S.; Mataija, D.; Walsh, R.; Mothana, S.; Lockridge, O.; Martin, E. Carbamates with differential mechanism of inhibition toward acetylcholinesterase and butyrylcholinesterase (2008), J. Med. Chem., 51, 4200-4212.
[Rivera-Becerril 2008] Rivera-Becerril, E.; Joseph-Nathan, P.; Perez-Alvarez, V.M.; Morales-Rios, M.S. Synthesis and biological evaluation of (-)- and (+)-debromoflustramine B and its analogues as selective butyrylcholinesterase inhibitors (2008), J. Med. Chem., 51, 5271-5284.
[Orhan 2008a] Orhan, I.; Kartal, M.; Tosun, F.; Sener, B. Screening of various phenolic acids and flavonoid derivatives for their anticholinesterase potential (2008), Z. Naturforsch. C, 62, 829-832.
[Orhan 2008b] Orhan, I.; Tosun, F.; Sener, B. Coumarin, anthroquinone and stilbene derivatives with anticholinesterase activity (2008), Z. Naturforsch. C, 63, 366-370.
[Orhan 2008c] Orhan, I.; Kartal, M.; Kan, Y.; Sener, B. Activity of essential oils and individual components against acetyl- and butyrylcholinesterase (2008), Z. Naturforsch. C, 63, 547-553.
[Dillon 2010] Dillon, G.P.; Gaynor, J.M.; Khan, D.; Carolan, C.G.; Ryder, S.A.; Marquez, J.F.; Reidy, S.; Gilmer, J.F. Isosorbide-based cholinesterase inhibitors; replacement of 5-ester groups leading to increased stability (2010), Bioorg. Med. Chem., 18, 1045-1053.
[Katalinic 2010] Katalinic, M.; Rusak, G.; Domacinovic Barovic, J.; Sinko, G.; Jelic, D.; Antolovic, R.; Kovarik, Z. Structural aspects of flavonoids as inhibitors of human butyrylcholinesterase (2010), Eur. J. Med. Chem., 45, 186-192.
[Suganthy 2010] Suganthy, N.; Karutha Pandian, S.; Pandima Devi, K. Neuroprotective effect of seaweeds inhabiting South Indian coastal area (Hare Island, Gulf of Mannar Marine Biosphere Reserve): Cholinesterase inhibitory effect of Hypnea valentiae and Ulva reticulata (2010), Neurosci. Lett., 468, 216-219.
[Frasco 2008] Frasco, M.; Fournier, D.; Carvalho, F.; Guilhermino, L. Does mercury interact with the inhibitory effect of dichlorvos on Palaemon serratus (Crustacea: Decapoda) cholinesterase? (2008), Sci. Total Environ., 404, 88-93.
[Schulze 2010] Schulze, M.; Siol, O.; Decker, M.; Lehmann, J. Bivalent 5,8,9,13b-tetrahydro-6H-isoquino[1,2-a]isoquinolines and -isoquinolinium salts: Novel heterocyclic templates for butyrylcholinesterase inhibitors (2010), Bioorg. Med. Chem. Lett., 20, 2946-2949.
[Yu 2010] Yu, L.; Cao, R.; Yi, W.; Yan, Q.; Chen, Z.; Ma, L.; Peng, W.; Song, H. Synthesis of 4-[(diethylamino)methyl]-phenol derivatives as novel cholinesterase inhibitors with selectivity towards butyrylcholinesterase (2010), Bioorg. Med. Chem. Lett., 20, 3254-3258.
[Korabecny 2010] Korabecny, J.; Musilek, K.; Holas, O.; Binder, J.; Zemek, F.; Marek, J.; Pohanka, M.; Opletalova, V.; Dohnal, V.; Kuca, K. Synthesis and in vitro evaluation of N-alkyl-7-methoxytacrine hydrochlorides as potential cholinesterase inhibitors in Alzheimer disease (2010), Bioorg. Med. Chem. Lett., 20, 6093-6095.
[Huang 2010] Huang, L.; Luo, Z.; He, F.; Lu, J.; Li, X. Synthesis and biological evaluation of a new series of berberine derivatives as dual inhibitors of acetylcholinesterase and butyrylcholinesterase (2010), Bioorg. Med. Chem., 18, 4475-4484.
[Chen 2011] Chen, X.; Tikhonova, I.G.; Decker, M. Probing the mid-gorge of cholinesterases with spacer-modified bivalent quinazolinimines leads to highly potent and selective butyrylcholinesterase inhibitors (2011), Bioorg. Med. Chem., 19, 1222-1235.
[Fernandez-Gomez 2010] Fernandez-Gomez, F.; Munoz-Delgado, E.; Montenegro, M.; Campoy, F.; Vidal, C.; Jordan, J. Cholinesterase activity in brain of senescence-accelerated-resistant mouse SAMR1 and its variation in brain of senescence-accelerated-prone mouse SAMP8 (2010), J. Neurosci. Res., 88, 155-166.
[Vinsova 2014] Vinsova, J.; Kratky, M.; Komloova, M.; Dadapeer, E.; Stepankova, S.; Vorcakova, K.; Stolarikova, J. Diethyl 2-(phenylcarbamoyl)phenyl phosphorothioates: synthesis, antimycobacterial activity and cholinesterase inhibition (2014), Molecules, 19, 7152-7168.
[Torres 2012] Torres, J.M.; Lira, A.F.; Silva, D.R.; Guzzo, L.M.; SantAnna, C.M.; Kuemmerle, A.E.; Rumjanek, V.M. Structural insights into cholinesterases inhibition by harmane beta-carbolinium derivatives: A kinetics-molecular modeling approach (2012), Phytochemistry, 81, 24-30.
[Bhakta 2016] Bhakta, H.K.; Park, C.H.; Yokozawa, T.; Min, B.S.; Jung, H.A.; Choi, J.S. Kinetics and molecular docking studies of loganin, morroniside and 7-O-galloyl-D-sedoheptulose derived from Corni fructus as cholinesterase and beta-secretase 1 inhibitors (2016), Arch. Pharm. Res., 39, 794-805 .
[Hagstrom 2017] Hagstrom, D.; Hirokawa, H.; Zhang, L.; Radic, Z.; Taylor, P.; Collins, E.S. Planarian cholinesterase in vitro characterization of an evolutionarily ancient enzyme to study organophosphorus pesticide toxicity and reactivation (2017), Arch. Toxicol., 91, 2837-2847 .
[Sultana 2017] Sultana, N.; Sarfraz, M.; Tanoli, S.T.; Akram, M.S.; Sadiq, A.; Rashid, U.; Tariq, M.I. Synthesis, crystal structure determination, biological screening and docking studies of N1-substituted derivatives of 2,3-dihydroquinazolin-4(1H)-one as inhibitors of cholinesterases (2017), Bioorg. Chem., 72, 256-267 .
[Wieckowska 2015] Wieckowska, A.; Wieckowski, K.; Bajda, M.; Brus, B.; Salat, K.; Czerwinska, P.; Gobec, S.; Filipek, B.; Malawska, B. Synthesis of new N-benzylpiperidine derivatives as cholinesterase inhibitors with beta-amyloid anti-aggregation properties and beneficial effects on memory in vivo (2015), Bioorg. Med. Chem., 23, 2445-2457 .
[Mohammed 2017] Mohammed, A.; Sneathen, J.; Frojen, S.G.; Kuo, L.; Dupureur, C.M. Stereospecific cholinesterase inhibition by O,S-diethylphenylphosphonothioate (2017), Bioorg. Med. Chem., 25, 3053-3058 .
[Corbin 2018] Corbin, J.M.; Kailemia, M.J.; Cadieux, C.L.; Alkanaimsh, S.; Karuppanan, K.; Rodriguez, R.L.; Lebrilla, C.B.; Cerasoli, D.M.; McDonald, K.A.; Nandi, S. Purification, characterization, and N-glycosylation of recombinant butyrylcholinesterase from transgenic rice cell suspension cultures (2018), Biotechnol. Bioeng., 115, 1301-1310 .
[Mennillo 2017] Mennillo, E.; Casu, V.; Tardelli, F.; De Marchi, L.; Freitas, R.; Pretti, C. Suitability of cholinesterase of polychaete Diopatra neapolitana as biomarker of exposure to pesticides In vitro characterization (2017), Comp. Biochem. Physiol. C, 191, 152-159 .
[Begum 2018] Begum, S.; Nizami, S.S.; Mahmood, U.; Masood, S.; Iftikhar, S.; Saied, S. In-vitro evaluation and in-silico studies applied on newly synthesized amide derivatives of N-phthaloylglycine as butyrylcholinesterase (BChE) inhibitors (2018), Comput. Biol. Chem., 74, 212-217 .
[Altaf 2018] Altaf, A.A.; Hamayun, M.; Lal, B.; Tahir, M.N.; Holder, A.A.; Badshah, A.; Crans, D.C. Ferrocene-based anilides synthesis, structural characterization and inhibition of butyrylcholinesterase (2018), Dalton Trans., 47, 11769-11781 .
[Larik 2018] Larik, F.A.; Shah, M.S.; Saeed, A.; Shah, H.S.; Channar, P.A.; Bolte, M.; Iqbal, J. New cholinesterase inhibitors for Alzheimers disease structure activity relationship, kinetics and molecular docking studies of 1-butanoyl-3-arylthiourea derivatives (2018), Int. J. Biol. Macromol., 116, 144-150 .
[Lockridge 2018] Lockridge, O.; David, E.; Schopfer, L.M.; Masson, P.; Brazzolotto, X.; Nachon, F. Purification of recombinant human butyrylcholinesterase on Hupresin? (2018), J. Chromatogr. B, 1102-1103, 109-115 .
[Rozengart 2017] Rozengart, E.; Yagodina, O.; Basova, N.; Saakov, V. Substrate-inhibitor specificity of cholinesterase and monoamine oxydase from optic ganglia of the pacific squid Todarodes pacificus and commander squid Berryteuthis magister (2017), J. Evol. Biochem. Physiol., 53, 111-122 .
[Kosak 2018] Kosak, U.; Brus, B.; Knez, D.; Zakelj, S.; Trontelj, J.; Pislar, A.; Sink, R.; Jukic, M.; Zivin, M.; Podkowa, A.; Nachon, F.; Brazzolotto, X.; Stojan, J.; Kos, J.; Coquelle, N.; Salat, K.; Colletier, J.P.; Gobec, S. The magic of crystal structure-based inhibitor optimization development of a butyrylcholinesterase inhibitor with picomolar affinity and in vivo activity (2018), J. Med. Chem., 61, 119-139 .
[Petrov 2018] Petrov, K.A.; Kharlamova, A.D.; Lenina, O.A.; Nurtdinov, A.R.; Sitdykova, M.E.; Ilyin, V.I.; Zueva, I.V.; Nikolsky, E.E. Specific inhibition of acetylcholinesterase as an approach to decrease muscarinic side effects during myasthenia gravis treatment (2018), Sci. Rep., 8, 304 .